Complex: Non-canonical polycomb repressive complex 1.2, RNF2-YAF2 variant
Organism: Homo sapiens
Complex Portal accession: CPX-2280
Also called: ncPRC1.2 complex; Non-canonical PRC1 complex

E3 ubiquitin-protein ligase that acts as a transcriptional repressor by mediating the monoubiquitination of Lys-119 of histone H2A, compacting chromatin, stalling RNA polymerase II and transcriptionally silencing genes critical for development.

Properties: The RNF2 and PCGF component associate through extensive contacts between partially hydrophilic surfaces of their RING fingers, forming a heterodimeric RING ubiquitin ligase.

Gene Ontology: chromatin (GO:0000785); heterochromatin formation (GO:0031507); PRC1 complex (GO:0035102); negative regulation of DNA-templated transcription (GO:0045892); histone ubiquitin ligase activity (H2A-K119 specific) (GO:0140862)

Components:
1. PCGF2 (Polycomb group RING finger protein 2, UniProt P35227)
2. YAF2 (YY1-associated factor 2, UniProt Q8IY57)
3. RNF2 (E3 ubiquitin-protein ligase RING2, UniProt Q99496)

EC: 2.3.2.27
Evidence: biological system reconstruction evidence based on inference from background scientific knowledge used in manual assertion (ECO:0005547)
References: PMID 33202645, PMID 22325352